EC 1.14.99.66: [histone H3]-N6,N6-dimethyl-L-lysine4 FAD-dependent demethylase (BRENDA) (part 4 of 5)

Function (continued):
- physiological function (LSD1 contributes to germline immortality by reprogramming epigenetic memory, H3K4me2 can serve as a stable epigenetic memory, erasure of H3K4me2 by LSD/KDM1 in the germline prevents the inappropriate transmission of this epigenetic memory from one generation to the next); Caenorhabditis elegans [Katz 2009]
- physiological function (LSD1 is a nuclear amine oxidase that utilizes oxygen as an electron acceptor to reduce methylated lysine to form lysine. It demethylates H3K4m1 and H3K4m2, as well as H3K9m1 and H3K9m2 as a removal of the active methylation mark. LSD1 is associated with co-repressor complexes and promotes suppression or activation of gene expression, e.g. LSD1 might be associated to cooperative recruitment to the NFkappaB p65 site for activation in hyperglycemia); Homo sapiens, Mus musculus [Brasacchio 2009]
- physiological function (LSD1 is a substrate and an interacting partner of protein kinase CK2. The N-terminal region of LSD1 contains CK2 phosphosites Ser131, Ser137 and Ser166. This domain is not essential for LSD1 catalytic activity but may modulate the interaction with CK2 and with other partners in gene repressing and activating complexes); Homo sapiens [Costa 2014]
- physiological function (LSD1 is an enzyme active at key stages of development in a number of tissues, including the central nervous system. LSD1-mediated demethylation of H3K4me2 is required for the transition from late progenitor to differentiated mouse rod photoreceptor. LSD1 acts in concert with a series of nuclear receptors to modify chromatin structure and repress progenitor genes as well as to inhibit ectopic patterns of gene expression in the differentiating postmitotic retinal cells); Mus musculus [Popova 2016]
- physiological function (LSD1 is regulated in a cell cycle-dependent manner, overview. Histone demethylase LSD1, a component of the CoREST (corepressor for element 1-silencing transcription factor) corepressor complex, plays an important role in the downregulation of gene expression during development, correlation between the genomic levels of LSD1/H3K4me2 and gene expression, including many highly expressed ES cell genes, mechanisms underlying these two distinct functions of LSD1, overview. Cell cycle-dependent association and dissociation of LSD1 with chromatin mediates short-time-scale gene expression changes during embryonic stem cell cycle progression); Mus musculus [Nair 2012]
- physiological function (LSD1 is targeted to chromatin by p53, likely in a gene-specific manner, and define a molecular mechanism by which p53 mediates transcription repression in vivo during differentiation); Mus musculus [Tsai 2008]
- physiological function (LSD1 plays a role in gene expression regulation, it is a multidomain protein and its involvement in many diverse gene-expression programs is strictly related to its domain organization); Homo sapiens [Forneris 2009]
- physiological function (LSD1 plays an important role in the epigenetic control of gene expression, and aberrant gene silencing secondary to LSD1 overexpression is thought to contribute to the development of cancer); Homo sapiens [Sharma 2010]
- physiological function (LSD1 plays, together with H3K4 methylation, a functional role in inflammation in vascular smooth muscle cells, overview); Mus musculus [Reddy 2008]
- physiological function (amine oxidase flavin-containing domain 1, AOF1, is required for de novo DNA methylation of some imprinted genes in oocytes); Mus musculus [Ciccone 2009]
- physiological function (dimethyl-lysine 4 histone H3 (H3K4me2) is a transcription-activating chromatin mark at gene promoters, and demethylation of this mark by the lysine-specific demethylase 1 (LSD1), a homologue of polyamine oxidases, broadly represses gene expression. Role of LSD1 in the regulation of gene expression, overview); Homo sapiens [Huang 2007]
- physiological function (enzyme LSD1 participates in development and differentiation regulation of chromatin remodeling and histone demethylation, and specifically catalyses the demethylation of mono- and di-methylated histone H3 lysine 4 (H3K4) and H3 lysine 9 (H3K9) through a redox process. LSD1 directly binds to the promoter of P21 where it catalyzes H3K4me2 demethylation); Homo sapiens [Liu 2017]
- physiological function (enzyme LSD1 participates in development and differentiation regulation of chromatin remodeling and histone demethylation, and specifically catalyses the demethylation of mono- and di-methylated histone H3 lysine 4 (H3K4) and H3 lysine 9 (H3K9) through a redox process. LSD1 directly binds to the promoter of P21 where it catalyzes H3K4me2 demethylation. FEZF1-AS1, a 2564 bp RNA overexpressed in gastric cancer, epigenetically represses the expression of P21 via binding with LSD1. Knockdown FEZF1-AS1 significantly inhibits gastric cancer cells proliferation by inducing G1 arrest and apoptosis, whereas endogenous expression FEZF1-AS1 promotes cell growth. FEZF1-AS1 epigenetically silences P21 transcription through LSD1-mediated H3K4me2 demethylation); Homo sapiens [Liu 2017]
- physiological function (extensive involvement of LSD1 in gene activation, rather than repression); Drosophila melanogaster [Forneris 2008]
- physiological function (function of the mammalian olfactory system depends on specialized olfactory sensory neurons (OSNs) that each express only one allele of one odorant receptor (OR) gene (monogenic). The lysine-specific demethylase-1 (LSD1) has a role in silencing additional OR alleles in the immortalized olfactory-placode-derived cell line (OP6) cellular context. LSD1 protein removes activating H3K4 or silencing H3K9 methylation marks in a variety of developmental contexts); Mus musculus [Vyas 2017]
- physiological function (generally LSD1 shows an extensive involvement in gene activation, rather than repression, dual role of LSD1 in gene repression and activation is demonstrated by the fine regulation of growth hormone expression during pituitary development); Homo sapiens [Forneris 2008]
- physiological function (histone demethylase LSD1 is involved in SALL4 mediated transcriptional repression in hematopoietic stem cells, SALL4 and LSD1 co-occupy the same regions of GATA1, CEBPA, and TNF promoters, and SALL4 does dynamically recruit LSD1 to its target genes. LSD1 also appears to act as a central regulator for hematopoietic stem and progenitor cell proliferation and differentiation); Mus musculus [Liu 2013]
- physiological function (histone demethylases play important roles in epigenetic regulation of gene expression, regulatory mechanisms that modulate demethylase recruitment and activity, overview. Modulation of demethylase activity involves regulation at multiple levels, including gene expression, recruitment, coordination with other epigenetic marks, and post translational modifications. Conserved role for KDM1 in meiosis and germ cell development. Demethylase activity can be modulated by DNA-binding transcription factors, and the local chromatin environment regulates demethylase accessibility. Non-coding RNAs might also play roles in recruiting H3K4 demethylase complexes to establish locus specific epigenetic patterns); Drosophila melanogaster, Mus musculus [Lan 2008]
- physiological function (histone demethylases play important roles in epigenetic regulation of gene expression, regulatory mechanisms that modulate demethylase recruitment and activity, overview. Modulation of demethylase activity involves regulation at multiple levels, including gene expression, recruitment, coordination with other epigenetic marks, and post translational modifications. Demethylase activity can be modulated by DNA-binding transcription factors, and the local chromatin environment regulates demethylase accessibility. Non-coding RNAs might also play roles in recruiting H3K4 demethylase complexes to establish locus specific epigenetic patterns); Caenorhabditis elegans [Lan 2008]
- physiological function (in non-neural cells, LSD1 removes the transcriptionally active mark of histone H3 Lys4 (H3K4) methyl groups, thereby repressing neuron-specific genes. Recombinant LSD1 alone cannot demethylate nucleosomal H3K4, and CoREST, another component of the complex, is required for the nucleosome-dependent demethylation. LSD1 can act as a transcriptional activator. LSD1 can target different lysine residues and regulate transcription positively or negatively, depending on its binding partners. The large number of LSD1-enriched promoters suggest a broad role in transcriptional regulation for LSD1); Homo sapiens [Mimasu 2008b]
- physiological function (infection by the alpha-herpesviruses Herpes simplex virus and Varicella zoster virus results in the rapid accumulation of chromatin bearing repressive histone H3 Lys9 methylation. To enable expression of viral immediate early (IE) genes, both viruses use the cellular transcriptional coactivator host cell factor-1, HCF-1, to recruit the lysine-specific demethylase-1, LSD1, to the viral immediate early promoters. LSD1 has a role in viral IE62-mediated activation, LSD1 is crucial for IE gene expression during viral infection, HCF-1-LSD1 complex is essential for alpha-herpesvirus IE gene transcription. Reversible methylation of histone tails serves as either a positive signal recognized by transcriptional assemblies or a negative signal that result in repression. The H3K9 demethylase activity of LSD1 is crucial for nuclear hormone receptor-dependent transcription and cell fate determination, and LSD1 is crucial for viral activator-mediated transcription of herpes simplex virus and varicella zoster virus IE model promoters. As LSD1 can demethylate both H3K4 and H3K9, the coupling of this protein in the HCF-1 Set1 or MLL methyltransferase complex may enhance H3K9 demethylation or preferentially target it to this substrate, although additional histone modifications and modification activities may also contribute to the H3K4 or H3K9 recognition and specificity); Homo sapiens [Liang 2009]
- physiological function (lysine-specific demethylase 1A (KDM1A/LSD1) is a FAD-dependent enzyme that catalyzes the oxidative demethylation of histone H3K4me1/2 and H3K9me1/2 repressing and activating transcription, respectively); Homo sapiens [Burg 2016]
- physiological function (methylation on the N-terminal tails of histone lysines serves as an epigenetic control mechanism, which is regulated by demathylases); Homo sapiens [Luka 2011b]
- physiological function (methylation on the N-terminal tails of histone lysines serves as an epigenetic control mechanism, which is regulated by demethylases); Homo sapiens [Luka 2011a]
- physiological function (overexpression of dJARID1/Lid results in a strong reduction in the overall levels of H3K4me3, on the other hand, no significant effects on the levels of H3K9me3, H3K27me3 and H3K36me3 are detected. Independent of its demethylase activity, lid regulates cell proliferation through its interaction with myc); Drosophila melanogaster [Lloret-Llinares 2008]
- physiological function (the catalytic activity of lysine-specific demethylase 1 (LSD1) is required for regulation of inflammatory cytokines. LSD1 functions as a transcriptional coregulator through demethylating histone H3 on lysine 4 and lysine 9. Repressive role of LSD1 in proinflammatory cytokine expression such as interleukins IL1alpha, IL1beta, IL6, and IL8 and classical complement components, LSD1 occupies and regulates the promoter of these genes. LSD1 regulates several genes of the complement system in Hep-G2 cells. LSD1 binds directly to the promoter of the IL1beta and IL6 genes); Homo sapiens [Janzer 2012]
- physiological function (the enzymatic domain of LSD1 plays an important role in repressing the TAL1-directed transcription. TAL1 recruits LSD1 to the silenced p4.2 promoter in undifferentiated, but not in differentiated, murine erythroleukemia cells. LSD1 negatively regulates TAL1-mediated transcription and suggest that the dynamic regulation of TAL1-associated LSD1/HDAC1 complex determines the onset of erythroid differentiation programs); Mus musculus [Hu 2009]
- physiological function (the inhibition of LSD1 activates energy-expenditure genes by transcriptional and epigenetic mechanisms in adipocytes. Disruption of LSD1 function results in the derepression of these genes leading to the activation of mitochondrial respiration and lipolysis in adipocytes. LSD1-mediated tranxadscriptional repression is FAD-dependent, and the disruption of cellular FAD synthesis exerts similar effects on the metabolic gene expression as the LSD1 inhibition. The expression of LSD1-target genes is markedly repressed in high fat-exposed white adipose tissue, and can be reverted by LSD1 inhibition); Mus musculus [Hino 2012]

Expression:
- down-regulated (TAL1-associated LSD1, HDAC1, and their enzymatic activities are coordinately down-regulated during the early phases of erythroid differentiation); Mus musculus [Hu 2009]
- down-regulated (differentiation of neuroblastoma cells results in down-regulation of LSD1); Homo sapiens [Schulte 2009]

Localisation:
- H3K4me2 demethylation marks sites of DNA damage and occurs primarily in late S/G2; Homo sapiens [Mosammaparast 2013]
- genome-wide mapping and cellular localization studies of LSD1, transcriptional corepressor LSD1 is enriched at the promoter regions of highly expressed genes in ES cells; Mus musculus [Nair 2012]
- chromatin; Drosophila melanogaster, Mus musculus, Caenorhabditis elegans, Homo sapiens [Lan 2008, Huang 2007]
- nucleosome; Homo sapiens [Forneris 2009, Mimasu 2008b, Lee 2006b]
- nucleus; Mus musculus, Homo sapiens, Drosophila melanogaster, Caenorhabditis elegans [Tsai 2008, Ciccone 2009, Hu 2009, Nair 2012, Burg 2016, Amano 2017, Liu 2017, Vyas 2017, Popova 2016, Janzer 2012, Gaweska 2009, Marmorstein 2009, Gupta 2012, Duan 2018, Schulte 2009, Huang 2009b, Lan 2008, Brasacchio 2009, Forneris 2005b, Tan 2019, Culhane 2006, Lee 2006b, Liang 2009, Lloret-Llinares 2008, Zhu 2008]
- nucleus; further papers [Huang 2007]
- nucleus (LSD1 is associated with folate); Homo sapiens [Luka 2011a, Luka 2011b]
- nucleus (association of LSD1 with sites of DNA damage, immunohistochemic localization, overview); Homo sapiens [Mosammaparast 2013]
- nucleus (nuclear localization signal at positions 517-534 of the LSD1 amino acid sequence); Arabidopsis thaliana [Spedaletti 2008]
- nucleus (presence of FAD facilitates the nuclear localization of LSD1); Homo sapiens [Hirano 2017]

Source tissue:
- Aof1 expression analysis during development, overview; Mus musculus [Ciccone 2009]
- KDM1 expression during early embryonic developing germline, development time course microarray (GDS191); Caenorhabditis elegans [Lan 2008]
- LSD1 microarray transcriptome analysis, overview; Homo sapiens [Janzer 2012]
- carcinoma tissue specific enzyme expression, overview; Homo sapiens [Magerl 2009]
- large scale transcriptome analysis of C57BL/6J (GDS868); Mus musculus [Lan 2008]
- semiquantitative RT-PCR tissue expression analysis; Arabidopsis thaliana [Spedaletti 2008]
- adipocyte; Mus musculus [Hino 2012]
- AGS cell; Homo sapiens [Liu 2017]
- bone marrow; Mus musculus [Liu 2013]
- brain; Mus musculus [Lan 2008]
- Calu-6 cell; Homo sapiens [Sharma 2010]
- carcinoma cell; Homo sapiens [Zhu 2008]
- cholangiocellular carcinoma cell; Homo sapiens [Magerl 2009]
- colon; Homo sapiens [Huang 2007]
- colonic adenocarcinoma cell; Homo sapiens [Huang 2009b]
- colonic cancer cell; Homo sapiens [Huang 2007]
- colorectal cancer cell; Homo sapiens [Huang 2009a]
- embryo; Mus musculus [Ciccone 2009]
- embryonic stem cell; Mus musculus [Lan 2008]
- embryonic stem cell (R1 ES cells); Mus musculus [Nair 2012]
- erythroleukemia cell; Mus musculus [Hu 2009]
- eye; Mus musculus [Popova 2016]
- fibroblast; Homo sapiens [Zhu 2008]
- flower (high expression level); Arabidopsis thaliana [Spedaletti 2008]
- gastric cancer cell; Homo sapiens [Magerl 2009, Liu 2017]
- germ cell; Caenorhabditis elegans [Lan 2008]
- germ cell (H3K4me2 levels are higher in the primordial germ cells of heterozygous females); Drosophila melanogaster [Lan 2008]
- germ cell (male and female germ cells during gametogenesis); Mus musculus [Ciccone 2009]
- HCT-116 cell; Homo sapiens [Huang 2009b, Huang 2007]
- HCT-116 cell (BALB c nu/nu athymic nude mice are implanted with the human colorectal cancer HCT-116 cells); Homo sapiens [Huang 2009a]
- HeLa cell; Homo sapiens [Chau 2008, Lee 2006b]
- HeLa cell (LSD1 is associated with folate); Homo sapiens [Luka 2011a]
- HeLa cell (nuclear extracts of HeLa cells contain LSD1 that is associated with folate); Homo sapiens [Luka 2011b]
- hematopoietic stem cell; Mus musculus [Liu 2013]
- Hep-G2 cell; Homo sapiens [Janzer 2012]
- hepatobiliary carcinoma cell; Homo sapiens [Magerl 2009]
- hepatoma cell; Homo sapiens [Magerl 2009]
- HL-60 cell (during the differentiation of leukemic HL60 cells, the decreased hTERT expression is accompanied by the LSD1 recruitment to the hTERT promoter); Homo sapiens [Zhu 2008]
- larva; Drosophila melanogaster [Lloret-Llinares 2008]
- leaf (rosette and cauline leaves); Arabidopsis thaliana [Spedaletti 2008]
- leukemia cell; Homo sapiens [Zhu 2008]
- liver; Mus musculus [Tsai 2008]
- lung carcinoma cell; Homo sapiens [Sharma 2010]
- MGC-803 cell; Homo sapiens [Liu 2017]
- MOLM-13 cell; Homo sapiens [Duan 2018]
- MRC-5 cell; Homo sapiens [Zhu 2008]
- MV-4-11 cell; Homo sapiens [Duan 2018]
- neural stem cell; Homo sapiens [Hirano 2017]
- neuroblastoma cell (lysine-specific demethylase 1 is strongly expressed in poorly differentiated neuroblastoma); Homo sapiens [Schulte 2009]
- neuroendocrine carcinoma cell; Homo sapiens [Magerl 2009]
- olfactory receptor neuron (olfactory-placode-derived cell line, OP-6); Mus musculus [Vyas 2017]
- oocyte (high expression level of lysine demethylase 1B, KDM1B); Mus musculus [Ciccone 2009]
- P-19 cell (embryonal carcinoma cell); Mus musculus [Lee 2006a]
- pancreatic ductal adenocarcinoma cell; Homo sapiens [Magerl 2009]
- pituitary gland cell line; Mus musculus [Lan 2008]
- RAW-264.7 cell; Mus musculus [Tan 2019]
- retina (the highest expression of LSD1 occurs in postmitotic retinal cells during the peak period of rod photoreceptor differentiation. LSD1 appears to be absent at the outer margin of the retina, enzyme distribution, overview); Mus musculus [Popova 2016]
- retinal pigment epithelium; Mus musculus [Popova 2016]
- retinoblastoma cell; Homo sapiens [Yokoyama 2008]
- RKO cell; Homo sapiens [Huang 2009a, Huang 2009b]
- root; Arabidopsis thaliana [Spedaletti 2008]
- salivary gland; Drosophila melanogaster [Lloret-Llinares 2008]
- SGC-7901 cell; Homo sapiens [Liu 2017]
- SH-SY5Y cell; Homo sapiens [Schulte 2009]
- silique; Arabidopsis thaliana [Spedaletti 2008]
- SK-N-BE(2) cell (neuroblastoma cell); Homo sapiens [Costa 2014]
- stem; Arabidopsis thaliana [Spedaletti 2008]
- T-lymphoblastic leukemia cell line; Mus musculus [Hu 2009]
- testis (KDM1/LSD1 shows relatively higher levels of expression in mouse testis and related tissues, complementing the observed lower levels of H3K4me2 in these tissues); Mus musculus [Lan 2008]
- THP-1 cell; Homo sapiens [Duan 2018, Schulz-Fincke 2018]
- thymus; Mus musculus [Lan 2008]
- U2-OS cell; Homo sapiens [Mosammaparast 2013]
- vascular smooth muscle cell; Mus musculus [Reddy 2008]
- Y-79 cell (retinoblastoma cells); Homo sapiens [Yokoyama 2008]

Post-translational modification:
- flavoprotein; Arabidopsis thaliana [Spedaletti 2008]

Variants:
- Aof1 hetero- or homozygous mutants, phenotypes, overview. Oocytes from KDM1B-deficient females show a substantial increase in H3K4 methylation and fail to set up the DNA methylation marks at four out of seven imprinted genes examined. KDM1B deficiency results in H3K4me2 elevation in oocytes and maternal-effect embryonic lethality; Mus musculus [Ciccone 2009]
- LSD1 knockdown by transient siRNA transfection in HCT-116 cells; Homo sapiens [Huang 2007]
- MDA-MB231 cells are transiently transfected with three different siRNA directed against LSD1 causing significant knockdown of LSD1 in all samples on both mRNA and protein level. LSD1 knockdown leads to significant induction of the steady state transcript levels of interleukin 1alpha, 1beta, 6 and 8 genes. Interleukin 1beta protein levels are significantly enhanced in the supernatant of the cells after LSD1 knockdown; Homo sapiens [Janzer 2012]
- RNAi knockdown of LSD1 expression leads to undetectable levels in about 90% of olfactory-placode-derived cell line (OP-6) cells in culture, modeling. Apparent systematic accumulation of H3K4me2 (and possibly H3K9me2) in LSD1-depleted cell populations, overview; Mus musculus [Vyas 2017]
- The amx-1(ok659) and T08D10.2 mutations are deletion alleles, whereas spr-5(by101) is a Tc3 transposon insertion in the middle of the conserved amine-oxidase catalytic domain. This transposon insertion is predicted to abolish the demethylase activity of the amine oxidase domain. Mutants in spr-5 exhibit progressive sterility over many generations. This sterility correlates with the misregulation of spermatogenesis-expressed genes and transgenerational accumulation of the histone modification. Lack of demethylase activity results in germline mortality, detailed overview; Caenorhabditis elegans [Katz 2009]
- construction of an enzyme mutant with a deletion of the NH2-terminal 184 amino acid residues (DELTA184 LSD1); Homo sapiens [Huang 2009b]
- construction of two N-terminally truncated mutants, DELTA25 and DELTA257; Mus musculus [Karytinos 2009]
- depletion of LSD1 by small interfering RNAs inhibits Cp basal transcription levels, and overexpression of LSD1 alters the cell cycle profile in p53-positive, but not p53-negative, HCT cells; Homo sapiens [Chau 2008]
- hairpin RNA enzyme LSD1 knockdown, RNAi rescue experiments by expressing the human LSD1 cDNA; Mus musculus [Liu 2013]
- knockdown of either TLX or LSD1 derepresses expression of the endogenous PTEN gene and inhibits cell proliferation of Y79 cells; Homo sapiens [Yokoyama 2008]
- overexpression of Flag-tagged p53 or LSD1 in U2OS cells, which express endogenous p53, does not cause a generalized decrease in cellular H3K4me2 levels; Mus musculus [Tsai 2008]
- overexpression of dJARID1/Lid results in a strong reduction in the overall levels of H3K4me3. A strong increase in H3K4me3 is also detected in polytene chromosomes from homozygous lid12367 mutants. Gene lid mutations resulting in small imaginal discs. In homozygous lid12367 larvae, the pattern of Ubx expression is not altered but expression in haltere discs is reduced being similar to that observed in leg discs, which is in contrast with the much higher expression in haltere versus leg discs observed in wild-type larvae; Drosophila melanogaster [Lloret-Llinares 2008]
- shRNA-mediated knockdown of LSD1 in murine erythroleukemia cells cells resulted in derepression of the TAL1 target gene accompanied by increasing dimeH3K4 at the promoter region; Mus musculus [Hu 2009]
- siRNA downregulation of LSD1 leads to significantly increased inflammatory gene expression and enhanced vascular smooth muscle cell-monocyte binding in nondiabetic mouse vascular smooth muscle cells, while overexpression in diabetic db/db mice vascular smooth muscle cells inhibits their enhanced inflammatory gene expression, phenotypes, overview; Mus musculus [Reddy 2008]
- small interference RNA-mediated depletion of both LSD1; Homo sapiens [Zhu 2008]
- small interfering RNA-mediated knockdown of LSD1; Homo sapiens [Schulte 2009]
- K661A (enzymatically dead mutant of BHC110); Homo sapiens [Lee 2006b]
- K661A (inactive mutant); Homo sapiens [Yokoyama 2008]
- K661A (site-directed mutagenesis, inactive mutant); Homo sapiens [Forneris 2009]
- K667A (point mutation in the amine oxidase domain, inactive mutant); Mus musculus [Ciccone 2009]

References:
[Lee 2006a] Lee, M.G.; Wynder, C.; Schmidt, D.M.; McCafferty, D.G.; Shiekhattar, R. Histone H3 lysine 4 demethylation is a target of nonselective antidepressive medications (2006), Chem. Biol., 13, 563-567.
[Spedaletti 2008] Spedaletti, V.; Polticelli, F.; Capodaglio, V.; Schinina, M.E.; Stano, P.; Federico, R.; Tavladoraki, P. Characterization of a lysine-specific histone demethylase from Arabidopsis thaliana (2008), Biochemistry, 47, 4936-4947.
[Katz 2009] Katz, D.J.; Edwards, T.M.; Reinke, V.; Kelly, W.G. A C. elegans LSD1 demethylase contributes to germline immortality by reprogramming epigenetic memory (2009), Cell, 137, 308-320.
[Reddy 2008] Reddy, M.A.; Villeneuve, L.M.; Wang, M.; Lanting, L.; Natarajan, R. Role of the lysine-specific demethylase 1 in the proinflammatory phenotype of vascular smooth muscle cells of diabetic mice (2008), Circ. Res., 103, 615-623.
[Forneris 2009] Forneris, F.; Battaglioli, E.; Mattevi, A.; Binda, C. New roles of flavoproteins in molecular cell biology: histone demethylase LSD1 and chromatin (2009), FEBS J., 276, 4304-4312.
[Magerl 2009] Magerl, C.; Ellinger, J.; Braunschweig, T.; Kremmer, E.; Koch, L.K.; Hoeller, T.; Buettner, R.; Luescher, B.; Guetgemann, I. H3K4 dimethylation in hepatocellular carcinoma is rare compared with other hepatobiliary and gastrointestinal carcinomas and correlates with expression of the methylase Ash2 and the demethylase LSD1 (2009), Hum. Pathol., 41, 181-189.
[Karytinos 2009] Karytinos, A.; Forneris, F.; Profumo, A.; Ciossani, G.; Battaglioli, E.; Binda, C.; Mattevi, A. A novel mammalian flavin-dependent histone demethylase (2009), J. Biol. Chem., 284, 17775-17782.
[Chau 2008] Chau, C.M.; Deng, Z.; Kang, H.; Lieberman, P.M. Cell cycle association of the retinoblastoma protein Rb and the histone demethylase LSD1 with the Epstein-Barr virus latency promoter Cp (2008), J. Virol., 82, 3428-3437.
[Yokoyama 2008] Yokoyama, A.; Takezawa, S.; Schuele, R.; Kitagawa, H.; Kato, S. Transrepressive function of TLX requires the histone demethylase LSD1 (2008), Mol. Cell. Biol., 28, 3995-4003.
[Tsai 2008] Tsai, W.W.; Nguyen, T.T.; Shi, Y.; Barton, M.C. p53-targeted LSD1 functions in repression of chromatin structure and transcription in vivo (2008), Mol. Cell. Biol., 28, 5139-5146.
[Ciccone 2009] Ciccone, D.N.; Su, H.; Hevi, S.; Gay, F.; Lei, H.; Bajko, J.; Xu, G.; Li, E.; Chen, T. KDM1B is a histone H3K4 demethylase required to establish maternal genomic imprints (2009), Nature, 461, 415-418.
[Hu 2009] Hu, X.; Li, X.; Valverde, K.; Fu, X.; Noguchi, C.; Qiu, Y.; Huang, S. LSD1-mediated epigenetic modification is required for TAL1 function and hematopoiesis (2009), Proc. Natl. Acad. Sci. USA, 106, 10141-10146.
[Forneris 2008] Forneris, F.; Binda, C.; Battaglioli, E.; Mattevi, A. LSD1: oxidative chemistry for multifaceted functions in chromatin regulation (2008), Trends Biochem. Sci., 33, 181-189.
[Huang 2009a] Huang, Y.; Stewart, T.M.; Wu, Y.; Baylin, S.B.; Marton, L.J.; Perkins, B.; Jones, R.J.; Woster, P.M.; Casero, R.A. Novel oligoamine analogues inhibit lysine-specific demethylase 1 and induce reexpression of epigenetically silenced genes (2009), Clin. Cancer Res., 15, 7217-7228.
[Sharma 2010] Sharma, S.K.; Wu, Y.; Steinbergs, N.; Crowley, M.L.; Hanson, A.S.; Casero, R.A.; Woster, P.M. (Bis)urea and (bis)thiourea inhibitors of lysine-specific demethylase 1 as epigenetic modulators (2010), J. Med. Chem., 53, 5197-5212.
[Luka 2011a] Luka, Z.; Moss, F.; Loukachevitch, L.V.; Bornhop, D.J.; Wagner, C. Histone demethylase LSD1 is a folate-binding protein (2011), Biochemistry, 50, 4750-4756.
[Liu 2013] Liu, L.; Souto, J.; Liao, W.; Jiang, Y.; Li, Y.; Nishinakamura, R.; Huang, S.; Rosengart, T.; Yang, V.; Schuster, M.; Ma, Y.; Yang, J. Histone demethylase LSD1 is involved in SALL4 mediated transcriptional repression in hematopoietic stem cells (2013), J. Biol. Chem., 288, 34719-34728.
[Mosammaparast 2013] Mosammaparast, N.; Kim, H.; Laurent, B.; Zhao, Y.; Lim, H.J.; Majid, M.C.; Dango, S.; Luo, Y.; Hempel, K.; Sowa, M.E.; Gygi, S.P.; Steen, H.; Harper, J.W.; Yankner, B.; Shi, Y. The histone demethylase LSD1/KDM1A promotes the DNA damage response (2013), J. Cell Biol., 203, 457-470.
[Nair 2012] Nair, V.D.; Ge, Y.; Balasubramaniyan, N.; Kim, J.; Okawa, Y.; Chikina, M.; Troyanskaya, O.; Sealfon, S.C. Involvement of histone demethylase LSD1 in short-time-scale gene expression changes during cell cycle progression in embryonic stem cells (2012), Mol. Cell. Biol., 32, 4861-4876.
[Burg 2016] Burg, J.M.; Gonzalez, J.J.; Maksimchuk, K.R.; McCafferty, D.G. Lysine-specific demethylase 1A (KDM1A/LSD1) product recognition and kinetic analysis of full-length histones (2016), Biochemistry, 55, 1652-1662 .
[Amano 2017] Amano, Y.; Kikuchi, M.; Sato, S.; Yokoyama, S.; Umehara, T.; Umezawa, N.; Higuchi, T. Development and crystallographic evaluation of histone H3 peptide with N-terminal serine substitution as a potent inhibitor of lysine-specific demethylase 1 (2017), Bioorg. Med. Chem., 25, 2617-2624 .
[Liu 2017] Liu, Y.W.; Xia, R.; Lu, K.; Xie, M.; Yang, F.; Sun, M.; De, W.; Wang, C.; Ji, G. LincRNAFEZF1-AS1 represses p21 expression to promote gastric cancer proliferation through LSD1-mediated H3K4me2 demethylation (2017), Mol. Cancer, 16, 39 .
[Vyas 2017] Vyas, R.N.; Meredith, D.; Lane, R.P. Lysine-specific demethylase-1 (LSD1) depletion disrupts monogenic and monoallelic odorant receptor (OR) expression in an olfactory neuronal cell line (2017), Mol. Cell. Neurosci., 82, 1-11 .
[Popova 2016] Popova, E.Y.; Pinzon-Guzman, C.; Salzberg, A.C.; Zhang, S.S.; Barnstable, C.J. LSD1-mediated demethylation of H3K4me2 is required for the transition from late progenitor to differentiated mouse rod photoreceptor (2016), Mol. Neurobiol., 53, 4563-4581 .
[Mimasu 2008b] Mimasu, S.; Sengoku, T.; Fukuzawa, S.; Umehara, T.; Yokoyama, S. Crystal structure of histone demethylase LSD1 and tranylcypromine at 2.25 A (2008), Biochem. Biophys. Res. Commun., 366, 15-22 .
[Janzer 2012] Janzer, A.; Lim, S.; Fronhoffs, F.; Niazy, N.; Buettner, R.; Kirfel, J. Lysine-specific demethylase 1 (LSD1) and histone deacetylase 1 (HDAC1) synergistically repress proinflammatory cytokines and classical complement pathway components (2012), Biochem. Biophys. Res. Commun., 421, 665-670 .
[Gaweska 2009] Gaweska, H.; Henderson Pozzi, M.; Schmidt, D.M.; McCafferty, D.G.; Fitzpatrick, P.F. Use of pH and kinetic isotope effects to establish chemistry as rate-limiting in oxidation of a peptide substrate by LSD1 (2009), Biochemistry, 48, 5440-5445 .
[Luka 2011b] Luka, Z.; Moss, F.; Loukachevitch, L.V.; Bornhop, D.J.; Wagner, C. Histone demethylase LSD1 is a folate-binding protein (2011), Biochemistry, 50, 4750-4756 .
[Marmorstein 2009] Marmorstein, R.; Trievel, R.C. Histone modifying enzymes structures, mechanisms, and specificities (2009), Biochim. Biophys. Acta, 1789, 58-68 .
[Costa 2014] Costa, R.; Arrigoni, G.; Cozza, G.; Lolli, G.; Battistutta, R.; Izpisua Belmonte, J.C.; Pinna, L.A.; Sarno, S. The lysine-specific demethylase 1 is a novel substrate of protein kinase CK2 (2014), Biochim. Biophys. Acta, 1844, 722-729 .
[Gupta 2012] Gupta, J.; Kumar, S.; Li, J.; Krishna Murthy Karuturi, R.; Tikoo, K. Histone H3 lysine 4 monomethylation (H3K4me1) and H3 lysine 9 monomethylation (H3K9me1) distribution and their association in regulating gene expression under hyperglycaemic/hyperinsulinemic conditions in 3T3 cells (2012), Biochimie, 94, 2656-2664 .
[Duan 2018] Duan, Y.; Qin, W.; Suo, F.; Zhai, X.; Guan, Y.; Wang, X.; Zheng, Y.; Liu, H. Design, synthesis and in vitro evaluation of stilbene derivatives as novel LSD1 inhibitors for AML therapy (2018), Bioorg. Med. Chem., 26, 6000-6014 .
[Schulte 2009] Schulte, J.H.; Lim, S.; Schramm, A.; Friedrichs, N.; Koster, J.; Versteeg, R.; Ora, I.; Pajtler, K.; Klein-Hitpass, L.; Kuhfittig-Kulle, S.; Metzger, E.; Schuele, R.; Eggert, A.; Buettner, R.; Kirfel, J. Lysine-specific demethylase 1 is strongly expressed in poorly differentiated neuroblastoma implications for therapy (2009), Cancer Res., 69, 2065-2071 .
[Huang 2009b] Huang, Y.; Stewart, T.M.; Wu, Y.; Baylin, S.B.; Marton, L.J.; Perkins, B.; Jones, R.J.; Woster, P.M.; Casero, R.A. Novel oligoamine analogues inhibit lysine-specific demethylase 1 and induce reexpression of epigenetically silenced genes (2009), Clin. Cancer Res., 15, 7217-7228 .
[Lan 2008] Lan, F.; Nottke, A.C.; Shi, Y. Mechanisms involved in the regulation of histone lysine demethylases (2008), Curr. Opin. Cell Biol., 20, 316-325 .
[Brasacchio 2009] Brasacchio, D.; Okabe, J.; Tikellis, C.; Balcerczyk, A.; George, P.; Baker, E.K.; Calkin, A.C.; Brownlee, M.; Cooper, M.E.; El-Osta, A. Hyperglycemia induces a dynamic cooperativity of histone methylase and demethylase enzymes associated with gene-activating epigenetic marks that coexist on the lysine tail (2009), Diabetes, 58, 1229-1236 .
[Schulz-Fincke 2018] Schulz-Fincke, J.; Hau, M.; Barth, J.; Robaa, D.; Willmann, D.; Kuerner, A.; Haas, J.; Greve, G.; Haydn, T.; Fulda, S.; Luebbert, M.; Luedeke, S.; Berg, T.; Sippl, W.; Schuele, R.; Jung, M. Structure-activity studies on N-substituted tranylcypromine derivatives lead to selective inhibitors of lysine specific demethylase 1 (LSD1) and potent inducers of leukemic cell differentiation (2018), Eur. J. Med. Chem., 144, 52-67 .
[Forneris 2005b] Forneris, F.; Binda, C.; Vanoni, M.A.; Mattevi, A.; Battaglioli, E. Histone demethylation catalysed by LSD1 is a flavin-dependent oxidative process (2005), FEBS Lett., 579, 2203-2207 .
[Hirano 2017] Hirano, K.; Namihira, M. FAD influx enhances neuronal differentiation of human neural stem cells by facilitating nuclear localization of LSD1 (2017), FEBS open bio, 7, 1932-1942 .
[Tan 2019] Tan, A.H.Y.; Tu, W.; McCuaig, R.; Hardy, K.; Donovan, T.; Tsimbalyuk, S.; Forwood, J.K.; Rao, S. Lysine-specific histone demethylase 1A regulates macrophage polarization and checkpoint molecules in the tumor microenvironment of triple-negative breast cancer (2019), Front. Immunol., 10, 1351 .
[Culhane 2006] Culhane, J.C.; Szewczuk, L.M.; Liu, X.; Da, G.; Marmorstein, R.; Cole, P.A. A mechanism-based inactivator for histone demethylase LSD1 (2006), J. Am. Chem. Soc., 128, 4536-4537 .
[Lee 2006b] Lee, M.G.; Wynder, C.; Bochar, D.A.; Hakimi, M.A.; Cooch, N.; Shiekhattar, R. Functional interplay between histone demethylase and deacetylase enzymes (2006), Mol. Cell. Biol., 26, 6395-6402 .
[Hino 2012] Hino, S.; Sakamoto, A.; Nagaoka, K.; Anan, K.; Wang, Y.; Mimasu, S.; Umehara, T.; Yokoyama, S.; Kosai, K.; Nakao, M. FAD-dependent lysine-specific demethylase-1 regulates cellular energy expenditure (2012), Nat. Commun., 3, 758 .
[Liang 2009] Liang, Y.; Vogel, J.; Narayanan, A.; Peng, H.; Kristie, T. Inhibition of the histone demethylase LSD1 blocks alpha-herpesvirus lytic replication and reactivation from latency (2009), Nat. Med., 15, 1312-1317 .
[Lloret-Llinares 2008] Lloret-Llinares, M.; Carre, C.; Vaquero, A.; de Olano, N.; Azorin, F. Characterization of Drosophila melanogaster JmjC+N histone demethylases (2008), Nucleic Acids Res., 36, 2852-2863 .
[Zhu 2008] Zhu, Q.; Liu, C.; Ge, Z.; Fang, X.; Zhang, X.; Straat, K.; Bjoerkholm, M.; Xu, D. Lysine-specific demethylase 1 (LSD1) is required for the transcriptional repression of the telomerase reverse transcriptase (hTERT) gene (2008), PLoS ONE, 3, e1446 .
[Huang 2007] Huang, Y.; Greene, E.; Murray Stewart, T.; Goodwin, A.C.; Baylin, S.B.; Woster, P.M.; Casero, R.A. Inhibition of lysine-specific demethylase 1 by polyamine analogues results in reexpression of aberrantly silenced genes (2007), Proc. Natl. Acad. Sci. USA, 104, 8023-8028 .